IDH3A: pathway-derived functional interactions
Reactome functional interaction network. Organism: Homo sapiens.

- IDH3A is functionally linked, without direction, to [same complex, shared input] CLPP, CLPX.
- IDH3A is functionally linked, without direction, to [same complex] IDH3B, IDH3G.